MNXR168946: reaction in the MetaNetX namespace

Reaction: 2 Fe(II)-[cytochrome b5] (MNXM1090125) + 4alpha-hydroxymethyl-4beta-methyl-5alpha-cholest-8-en-3beta-ol (MNXM726095) + O2 (MNXM735438) = 2 Fe(III)-[cytochrome b5] (MNXM1090126) + 4alpha-hydroxyformyl-4beta-methyl-5alpha-cholest-8-en-3beta-ol (MNXM726079) + 2 H2O (WATER)
Not balanced or not checked.

The same reaction in each source database:
- Rhea 46820: 4alpha-hydroxymethyl-4beta-methyl-5alpha-cholest-8-en-3beta-ol + 2 Fe(II)-[cytochrome b5] + O2 + 2 H(+) = 4alpha-hydroxyformyl-4beta-methyl-5alpha-cholest-8-en-3beta-ol + 2 Fe(III)-[cytochrome b5] + 2 H2O
